Type: protein
Organism: Homo sapiens

Curated causal relations that act on it:
- FGFR1 (Fibroblast growth factor receptor 1) up-regulates [this protein] by phosphorylation at Tyr83 (KIVSGKDyNVTANSK), Tyr10 (TLKDQLIyNLLKEEQ).
  Evidence (PMID 21969607; Homo sapiens): We found that the oncogenic receptor tyrosine kinase fgfr1 directly phosphorylates ldh-a. Phosphorylation at y10 and y83 enhances ldh-a activity by enhancing the formation of active, tetrameric ldh-a and the binding of ldh-a substrate nadh, respectively.
- HIF-1 complex (complex: ARNT, HIF1A) increases the expression of [this protein] by transcriptional regulation.
  Evidence (PMID 27692180; Homo sapiens): HIF-1 promotes glycolysis by transcriptionally upregulating GLUT1, GLUT3, HK1, and HK2. HIF-1 also suppresses oxidative phosphorylation by the upregulation of gene expression of BNIP3, BNIP3L, [this protein], and PDK1. In addition, HIF-1 can inhibit apoptosis by suppressing the expression of BID.
- HIF-1 complex (complex: ARNT, HIF1A) up-regulates the quantity of [this protein] by transcriptional regulation.
  Evidence (PMID 7673128; Homo sapiens): Deletional and mutational analysis of the function of mouse LDH-reporter fusion gene constructs in transient transfection assays defined three domains, between -41 and -84 base pairs upstream of the transcription initiation site, which were crucial for oxygen-regulated expression. The most important of these, although not capable of driving hypoxic induction in isolation, had the consensus of a hypoxia-inducible factor 1 (HIF-1) site, and cross-competed for the binding of HIF-1 with functionally active Epo and phosphoglycerate kinase-1 sequences
- MYC (Myc proto-oncogene protein) up-regulates the quantity of [this protein] by transcriptional regulation (indirect).
  Evidence (PMID 9192621; Rattus norvegicus): Our studies have linked c-Myc to the induction of LDH-A, whose expression increases lactate production and is necessary for c-Myc-mediated transformation

Regulated entity: LDHA
Identifier: P00338
Protein name: L-lactate dehydrogenase A chain